Regulated entity: BNC1
Type: protein
Organism: Homo sapiens
Identifier: Q01954
Protein name: Zinc finger protein basonuclin-1

Curated causal relations that act on it:
1. PICK1 (PRKCA-binding protein) up-regulates the activity of BNC1 by relocalization.
  Evidence (PMID 11802773; Rattus norvegicus, neuron): we found that the PDZ domain-containing protein PICK1 (protein interacting with C kinase) interacts specifically with the C-termini of BNC1 and ASIC. Our studies showing association of recombinant PICK1 with ASIC and BNC1, and the presence of both PICK1 and ASIC in the synaptosomal fraction